Relations of Homo sapiens PITX2 in Comparative Toxicogenomics Database, through Pathway Commons
This database curates links between chemicals and genes. Its gene-to-gene pairs are inferred by rule, often only because both genes are linked to the same chemical, so the cited papers may not show a direct effect.

PITX2 has its expression controlled by NOG [PMID 27188386].
PITX2 is affected by 17beta-estradiol [PMID 20106945]; 3,3',5,5'-tetrabromobisphenol A [PMID 33476716]; FR900359 [PMID 37730182]; Resveratrol [PMID 23557933]; aflatoxin B1 [PMID 27153756]; all-trans-retinoic acid [PMID 21934132, 30416051]; amphotericin B [PMID 28534445]; arsenite(3-) [PMID 23974009]; belinostat [PMID 26272509]; benzo[a]pyrene [PMID 27901495]; bis(2-ethylhexyl) phthalate [PMID 31163220]; bisphenol A [PMID 27178563, 31601247, 36232920]; cadmium atom [PMID 31082426, 35301059]; cyclosporin A [PMID 20106945]; cytarabine [PMID 21198554]; dorsomorphin [PMID 27188386]; hydrogen peroxide [PMID 20044591]; hydroquinone [PMID 31256213]; menadione [PMID 20044591]; mercury dibromide [PMID 27188386]; nickel atom [PMID 24768652, 25583101]; nicotinamide [PMID 29143419]; panobinostat [PMID 26272509, 27188386]; phenylmercury acetate [PMID 26272509, 27188386]; quercetin [PMID 15309432].
PITX2 is affected by rotenone [PMID 29955902]; silicon dioxide [PMID 23806026]; sodium arsenite [PMID 34032870]; trichostatin A [PMID 24935251, 26272509, 27188386]; valproic acid [PMID 23179753, 23527032, 24383497, 24935251, 26272509, 27188386 and 2 more]; vorinostat [PMID 26272509, 27188386].